An enzyme

## Reaction
* 4-amino-4-deoxyprephenate + NAD+ = 3-(4-aminophenyl)pyruvate + CO2 + NADH + H+

## Reactions in KEGG
* 4-Amino-4-deoxyprephenate + NAD+ <=> 3-(4-Aminophenyl)pyruvate + NADH + CO2 + H+ (R12523)

## Substrates
* 4-amino-4-deoxyprephenate; NAD+

## Products
* 3-(4-aminophenyl)pyruvate; CO2; NADH; H+

Name of this enzyme: 4-amino-4-deoxyprephenate dehydrogenase
EC 1.3.1.121
Class: Oxidoreductases > Acting on the CH-CH group of donors > With NAD+ or NADP+ as acceptor
Systematic name: 4-amino-4-deoxyprephenate:NAD+ oxidoreductase (decarboxylating)
Also called: cmlC (gene name); papC (gene name)

## Comment
* The enzyme, characterized from the bacteria Streptomyces venezuelae and Streptomyces pristinaespiralis, participates in the biosynthesis of the antibiotics chloramphenicol and pristinamycin IA, respectively. cf. EC 1.3.1.12, prephenate dehydrogenase.

## Orthologs
* 4-amino-4-deoxyprephenate dehydrogenase (cmlC, papC, K24002)

## History
* EC 1.3.1.121 created 2019

## References
* Blanc V et al. Identification and analysis of genes from Streptomyces pristinaespiralis encoding enzymes involved in the biosynthesis of the 4-dimethylamino-L-phenylalanine precursor of pristinamycin I. Mol Microbiol 23:191-202 (1997) PMID:9044253
* He J et al. The gene cluster for chloramphenicol biosynthesis in Streptomyces venezuelae ISP5230 includes novel shikimate pathway homologues and a monomodular non-ribosomal peptide synthetase gene. Microbiology 147:2817-29 (2001) PMID:11577160
